# Inositol polyphosphate multikinase (ARG82, YDR173C, UniProt P07250); also called IPMK, Arginine metabolism regulation protein III

Organism: Saccharomyces cerevisiae S288C
EC: 2.7.1.127, 2.7.1.151
General function: Involved in inositol trisphosphate 3-kinase activity
Specific function: Has kinase activity and phosphorylates inositol-1,4,5- trisphosphate (Ins(1,4,5)P3) and inositol-1,3,4,5- tetrakisphosphate (Ins(1,3,4,5)P4). Has low kinase activity towards InsP6. Originally it was proposed that the ARGRI and ARGRIII proteins are more likely to be involved in the control of ARGRII activity

## Pathways
Inositol phosphate metabolism (PW002495); Inositol phosphate metabolism (ec00562)

## Reactions
Myo-Inositol hexakisphosphate + Adenosine triphosphate => 5-Diphosphoinositol pentakisphosphate + ADP
Myo-Inositol hexakisphosphate + Adenosine triphosphate + hydron => 1-Diphosinositol pentakisphosphate + ADP
Myo-Inositol hexakisphosphate + Adenosine triphosphate + hydron => 5-Diphosphoinositol pentakisphosphate + ADP
Myo-Inositol hexakisphosphate + Adenosine triphosphate + hydron => 3-diphospho-1D-myo-inositol 1,2,4,5,6-pentakisphosphate + ADP
1-Diphosinositol pentakisphosphate + Adenosine triphosphate => 1D-myo-inositol 1,5-bis(diphosphate) 2,3,4,6-tetrakisphosphate + ADP
Adenosine triphosphate + hydron + 1D-Myo-Inositol 1,3,4,5-tetrakisphosphate => ADP + Inositol 1,3,4,5,6-pentakisphosphate
Adenosine triphosphate + hydron + 1D-Myo-inositol 1,4,5,6-tetrakisphosphate => ADP + Inositol 1,3,4,5,6-pentakisphosphate
Adenosine triphosphate + hydron + Inositol 1,4,5-trisphosphate => 1D-Myo-inositol 1,4,5,6-tetrakisphosphate + ADP
Adenosine triphosphate + hydron + Inositol 1,4,5-trisphosphate => 1D-Myo-Inositol 1,3,4,5-tetrakisphosphate + ADP

## Metabolites
1D-Myo-inositol 1,4,5,6-tetrakisphosphate; 5-Diphosphoinositol pentakisphosphate; Adenosine triphosphate; Inositol 1,4,5-trisphosphate; Myo-Inositol hexakisphosphate; 1D-Myo-Inositol 1,3,4,5-tetrakisphosphate; 1D-myo-inositol 4,5-bisphosphate; hydron; ADP; Inositol 1,3,4,5,6-pentakisphosphate; 1-Diphosinositol pentakisphosphate; 3-diphospho-1D-myo-inositol 1,2,4,5,6-pentakisphosphate; 1D-myo-inositol 1,5-bis(diphosphate) 2,3,4,6-tetrakisphosphate; 3,5-bisdiphosphoinositol-1D-myo-inositol 2,3,4,6-tetrakisphosphate

## Gene Ontology
Function: transferase activity, transferring phosphorus-containing groups; kinase activity; inositol or phosphatidylinositol kinase activity; inositol trisphosphate kinase activity; inositol trisphosphate 3-kinase activity; catalytic activity; transferase activity

## References
PMID 3298999, PMID 9169867, PMID 10574768, PMID 14562106, PMID 17563356, PMID 18407956